Organism: Homo sapiens

Regulation collected from pathway and interaction resources:
PPARA (Peroxisome proliferator-activated receptor alpha) activates (majority of sources) or inhibits [this gene product] [SPIKE, Wang; PMID 20813756]
SIRT5 (NAD-dependent protein deacylase sirtuin-5, mitochondrial) inhibits [this gene product] [SIGNOR; PMID 29491006]
TYSND1 (Peroxisomal leader peptide-processing protease) activates [this gene product] [SIGNOR; PMID 17255948]
Signalling regulators without a cited paper, each activates [this gene product]: CITED2, CREBBP, EP300, MED1, NCOA1, NRIP1, PPARD, PPARGC1A, RXRA, RXRB, RXRG, SRA1 [Wang]
Signalling regulators without a cited paper, each inhibits [this gene product]: JUN, RELA, SP1, STAT5A, STAT5B [Wang]
PPARA (Peroxisome proliferator-activated receptor alpha) induces transcription of [this gene product] [ARACNe-GTEx, ExTRI, KEGG, NTNU.Curated, RegNetwork, TRED, TRRUST, DoRothEA confidence A; PMID 16828988, 20110263, 7635967, 8567672, 9556573]
HIF1A (Hypoxia-inducible factor 1-alpha) regulates transcription of [this gene product] [HTRIdb; PMID 19828020]
MYC (Myc proto-oncogene protein) induces transcription of [this gene product] [DoRothEA-A, HTRI, HTRIdb, RegNetwork, TRED, DoRothEA confidence A; PMID 12695333]
hsa-miR-103a-3p targets the mRNA of [this gene product] [miRTarBase; PMID 35606603]
hsa-miR-31 targets the mRNA of [this gene product] [miRTarBase; PMID 33246464]
Binding partners, no direction known: SCP2 [HPRD, SPIKE; PMID 10856712, 16189514]

Intercellular roles and location: intracellular

Target: ACOX1
Identifier: Q15067
Protein name: Peroxisomal acyl-coenzyme A oxidase 1